NAMPT (Homo sapiens): relations recorded in HumanCyc
These relations were computed from reaction records, so a cited paper may support only one of the underlying steps.

NAMPT catalyses a step that follows the step catalysed by ART1 [PMID 16783377]; ART3 [PMID 16783377]; ART4 [PMID 16783377]; ART5 [PMID 16783377]; BST1 [PMID 16783377]; CD38 [PMID 8253715, 16690024, 16783377]; PARP1 [PMID 16783377]; PARP10 [PMID 8289818, 15674325, 16783377, 22701565, 23230272, 29199039 and 1 more]; PARP11 [PMID 16783377]; PARP12 [PMID 16783377]; PARP14 [PMID 8289818, 15674325, 16783377, 22701565, 23230272, 29199039 and 1 more]; PARP15 [PMID 16783377]; PARP16 [PMID 8289818, 15674325, 16783377, 22701565, 23230272, 29199039 and 1 more]; PARP2 [PMID 16783377]; PARP3 [PMID 16783377]; PARP4 [PMID 8289818, 15674325, 16783377, 22701565, 23230272, 29199039 and 1 more]; PARP6 [PMID 8289818, 15674325, 16783377, 22701565, 23230272, 29199039 and 1 more]; PARP8 [PMID 8289818, 15674325, 16783377, 22701565, 23230272, 29199039 and 1 more]; PARP9 [PMID 8289818, 15674325, 16783377, 22701565, 23230272, 29199039 and 1 more]; PRPS1 [PMID 4328836, 8253776, 8289818, 16783377]; PRPS1L1 [PMID 4328836, 8289818, 16783377]; PRPS2 [PMID 4328836, 8253776, 8289818, 16783377]; SIRT6 [PMID 16783377]; TIPARP [PMID 16783377]; TNKS [PMID 8289818, 16783377, 16884355, 19759537, 21478859, 21799911 and 3 more].
NAMPT catalyses a step that follows the step catalysed by TNKS2 [PMID 8289818, 16783377, 16884355, 19759537, 21478859, 21799911 and 3 more]; UCKL1 [PMID 16783377].
NAMPT catalyses a step that precedes the step catalysed by NT5E [PMID 16783377].